# ycaD

Organism: Escherichia coli K-12 MG1655
Source: RegulonDB 14.5
Location: 945871-947019, forward strand
Promoter sequences: the transcription start is the capital letter

Genes in order:
1. ycaD (b0898): putative transporter YcaD

Transcription units:
- ycaD; repressed by Nac. Weak evidence, PMID 32571968.
